pyrroloformamide A, pyrroloformamide B, pyrroloformamide D, pyrroloformamide C biosynthetic gene cluster from Streptomyces sp. CB02980 (MIBiG BGC0002340)

Organism: Streptomyces sp. CB02980 (NCBI taxon 2542736)
Biosynthetic class: NRPS, Type I; other
Locus: JACSCH020000013.1, positions 1-28112. Evidence linking the locus to the compound: Knock-out studies
Annotation: completeness unknown, quality questionable.

Compounds
pyrroloformamide A: SMILES CC(=O)N(C)C1C(=O)NC2=CSSC21; database ids npatlas:NPA021225
pyrroloformamide B
pyrroloformamide D: SMILES CN(C=O)C1=C2C(=CSS2(=O)=O)NC1=O; database ids npatlas:NPA029605
pyrroloformamide C: SMILES CN(C=O)C1=C2SCSC=C2NC1=O; database ids npatlas:NPA029604

Genes, in cluster order
E0F75_025300 (MCB8905699.1; 265 aa, + strand): putative protein N(5)-glutamine methyltransferase
E0F75_025305 (MCB8905700.1; 212 aa, - strand): NAD(P)H-dependent oxidoreductase
E0F75_025310 (MCB8905701.1; 299 aa, + strand): shikimate dehydrogenase. predicted role: biosynthetic, additional; domains ThiF
E0F75_025315 (MCB8905702.1; 282 aa, + strand): metallophosphoesterase
E0F75_025320 (MCB8905703.1; 234 aa, + strand): 4'-phosphopantetheinyl transferase superfamily protein. predicted role: biosynthetic, additional; domain order ACPS
E0F75_025325 (MCB8905704.1; 139 aa, + strand): ASCH domain-containing protein
E0F75_025330 (MCB8905705.1; 225 aa, - strand): GAP family protein
E0F75_025335 (MCB8905706.1; 336 aa, + strand): NAD(P)/FAD-dependent oxidoreductase. predicted role: biosynthetic, additional; domains Pyr_redox_2
E0F75_025340 (MCB8905707.1; 200 aa, - strand): XRE family transcriptional regulator. predicted role: other
E0F75_025345 (MCB8905708.1; 386 aa, - strand): acyl-CoA dehydrogenase family protein. predicted role: biosynthetic, additional; domains Acyl-CoA_dh_N, Acyl-CoA_dh_M, Acyl-CoA_dh_1
E0F75_025350 (MCB8905709.1; 251 aa, - strand): thioesterase. predicted role: biosynthetic, additional; domain order Thioesterase
E0F75_025355 (MCB8905710.1; 546 aa, - strand): GMC family oxidoreductase N-terminal domain-containing protein
E0F75_025360 (1092 aa, - strand): amino acid adenylation domain-containing protein. predicted role: biosynthetic; domain order Heterocyclization - AMP-binding - PCP
E0F75_025365 (MCB8905711.1; 197 aa, + strand): flavoprotein. predicted role: biosynthetic, additional; domains Flavoprotein
E0F75_025370 (MCB8905712.1; 135 aa, - strand): RidA family protein
E0F75_025375 (MCB8905713.1; 487 aa, - strand): FAD-dependent oxidoreductase. predicted role: biosynthetic, additional; domains DAO
E0F75_025380 (MCB8905714.1; 249 aa, - strand): methyltransferase
E0F75_025385 (MCB8905715.1; 425 aa, - strand): MFS transporter. predicted role: transport
E0F75_025390 (MCB8905716.1; 170 aa, - strand): group II truncated hemoglobin
E0F75_025395 (MCB8905717.1; 294 aa, - strand): AfsR/SARP family transcriptional regulator. predicted role: regulatory
E0F75_025400 (MCB8905718.1; 321 aa, - strand): methyltransferase domain-containing protein. predicted role: biosynthetic, additional; domains PCMT
E0F75_025405 (MCB8905719.1; 285 aa, - strand): thioesterase. predicted role: biosynthetic, additional; domain order Thioesterase
E0F75_025410 (MCB8905720.1; 202 aa, - strand): hypothetical protein. predicted role: biosynthetic, additional; domain order Condensation_DCL
E0F75_025415 (MCB8905721.1; 1053 aa, + strand): DUF2791 family P-loop domain-containing protein. predicted role: regulatory

Assembly line
Module Unk01 on E0F75_025360 (NRPS type1): adenylation selecting cysteine [Structure-based inference; Feeding study]

References: PMID 32049520